Organism: Homo sapiens
Source: Surfaceome, subclasses

Members (3):
SLC8A1, SLC8A2, SLC8A3

Category: Other;SLC;SLC8